Regulator: COX4I1
Type: protein
Organism: Homo sapiens
Identifier: P13073
Protein name: Cytochrome c oxidase subunit 4 isoform 1, mitochondrial

Targets:
COX4I1 up-regulates Oxidative_phosphorylation (phenotype) (indirect). PMID 23021218
COX4I1 is a component of Cytochrome c oxidase-Mitochondrial respiratory chain complex IV (complex). PMID 30030361